Curated chemical-gene interactions, Comparative Toxicogenomics Database
Organism: Mus musculus

The compound results in increased expression of mRNA:
- Gdf15 (PMID 18076062)

Interactions in context:
- ADAM17 results in increased susceptibility to the compound (PMID 12147693)
- [the compound co-treated with Lipopolysaccharides] results in increased secretion of TNF protein (PMID 17328244)

Compound: aceclofenac (MeSH C056498)
